SB 239063
organism not stated, Comparative Toxicogenomics Database, MeSH C406525

SB 239063 results in decreased activity of protein:
- MAPK1 (PMID 11331359)

Interactions in context:
- SB 239063 inhibits the reaction [prostaglandin E2 glyceryl ester results in increased phosphorylation of MAPK14 protein] (PMID 17539917)
- SB 239063 inhibits the reaction [prostaglandin E2 glyceryl ester results in increased phosphorylation of RELA protein] (PMID 17539917)

Effects on cell and tissue processes:
- SB 239063 inhibits the reaction [Lipopolysaccharides results in increased eosinophil migration] (PMID 21888439)
